Caption: Geranyl-pyrophosphate and farnesyl-pyrophosphate, generated by condensation of the mother carbon skeleton of isopendenyl pyrophosphate, modify membrane-coupled Rac and Ras, respectively, leading to their activation. Subsequently, MAP kinase pathways are employed to activate specific transcription factors, which then bind to their elements in the iNOS promoter and transactivate them. iNOS expression blockers may impede this pathway by interfering at specific points in the cholesterol synthesis pathway. Furthermore, activation of Rac also leads to activation of the NADPH complex. Thus, ROS is generated, which diffuses back into the cell to mediate its own signal is augmenting iNOS expression.
Paper: Regulation of Inducible Nitric Oxide Synthase Gene in Glial Cells. Ramendra N. Saha, et al. Antioxid Redox Signal. ;8(5-6):929-947. PMC1963415, F2
Pathway figure: Regulation of Inducible Nitric Oxide Synthase Gene in Glial Cells
